A KEGG ortholog group

## Pathways
  MAPK signaling pathway - fly (map04013)

## Diseases
  Autosomal recessive intellectual developmental disorder (H00768)

## Functional classification
  KEGG Orthology (KO) > Brite Hierarchies > Protein families: metabolism > Protein kinases
  Enzymes > 2. Transferases > 2.7  Transferring phosphorus-containing groups > 2.7.11  Protein-serine/threonine kinases > 2.7.11.1  non-specific serine/threonine protein kinase
  Protein kinases > Serine/threonine kinases: STE group > STE20 family

The ortholog described above: TRAF2 and NCK interacting kinase
KEGG ortholog K08840
Symbol: TNIK
EC: 2.7.11.1

## Genes in model organisms
  Homo sapiens (human): TNIK
  Mus musculus (house mouse): Tnik
  Drosophila melanogaster (fruit fly): msn
  Caenorhabditis elegans (nematode): mig-15
  Rattus norvegicus (rat): Tnik
  Danio rerio (zebrafish): tnika, tnikb

## References
  Fu CA et al. TNIK, a novel member of the germinal center kinase family that activates the c-Jun N-terminal kinase pathway and regulates the cytoskeleton. J Biol Chem 274:30729-37 (1999) doi:10.1074/jbc.274.43.30729
